Relations of Homo sapiens MOGS in KEGG, through Pathway Commons
These relations were computed from reaction records, so a cited paper may support only one of the underlying steps.

MOGS catalyses a step that follows the step catalysed by GBA3; GLA; TREH.
MOGS catalyses a step that precedes the step catalysed by GBA3.